References for The Extracellular Metal Oxido-Reductase (EMOR) Family (TC 5.B.5)

Barchinger, S.E., S. Pirbadian, C. Sambles, C.S. Baker, K.M. Leung, N.J. Burroughs, M.Y. El-Naggar, and J.H. Golbeck. (2016). Regulation of Gene Expression in Shewanella oneidensis MR-1 during Electron Acceptor Limitation and Bacterial Nanowire Formation. Appl. Environ. Microbiol. 82: 5428-5443.
Barrozo, A., M.Y. El-Naggar, and A.I. Krylov. (2018). Distinct Electron Conductance Regimes in Bacterial Decaheme Cytochromes. Angew Chem Int Ed Engl 57: 6805-6809.
Beckwith, C.R., M.J. Edwards, M. Lawes, L. Shi, J.N. Butt, D.J. Richardson, and T.A. Clarke. (2015). Characterization of MtoD from Sideroxydans lithotrophicus: a cytochrome c electron shuttle used in lithoautotrophic growth. Front Microbiol 6: 332.
Edwards, M.J., G.F. White, C.W. Lockwood, M.C. Lawes, A. Martel, G. Harris, D.J. Scott, D.J. Richardson, J.N. Butt, and T.A. Clarke. (2018). Structural modeling of an outer membrane electron conduit from a metal-reducing bacterium suggests electron transfer via periplasmic redox partners. J. Biol. Chem. 293: 8103-8112.
Edwards, M.J., G.F. White, J.N. Butt, D.J. Richardson, and T.A. Clarke. (2020). The Crystal Structure of a Biological Insulated Transmembrane Molecular Wire. Cell 181: 665-673.e10.
Gupta, D., M.C. Sutherland, K. Rengasamy, J.M. Meacham, R.G. Kranz, and A. Bose. (2019). Photoferrotrophs Produce a PioAB Electron Conduit for Extracellular Electron Uptake. mBio 10:.
Jain, A., A. Coelho, J. Madjarov, C.M. Paquete, and J.A. Gralnick. (2022). Evidence for Quinol Oxidation Activity of ImoA, a Novel NapC/NirT Family Protein from the Neutrophilic Fe(II)-Oxidizing Bacterium Sideroxydans lithotrophicus ES-1. mBio 13: e0215022.
Jiao Y., and D.K. Newman. (2007). The pio operon is essential for phototrophic Fe(II) oxidation in Rhodopseudomonas palustris TIE-1.J. Bacteriol. 189: 1765-1773.
Li, Z., H. Xu, L. Zhang, and Y. Zhou. (2025). Genome-Resolved Metagenomic and Metatranscriptomics Reveal Feammox Metabolism of Anaerobic Ammonia Oxidation Bacteria in Microaerobic Granular Sludge. Environ Sci Technol 59: 7145-7155.
Mandal, S.C., R. Sarangi, and A. Acharya. (2025). Impact of Native Environment in Multiheme-Cytochrome Chains of the MtrCAB Complex. J Chem Inf Model 65: 4568-4575.
Rabaey, K. and R.A. Rozendal. (2010). Microbial electrosynthesis - revisiting the electrical route for microbial production. Nat. Rev. Microbiol. 8: 706-716.
Santoro, C., C. Arbizzani, B. Erable, and I. Ieropoulos. (2017). Microbial fuel cells: From fundamentals to applications. A review. J Power Sources 356: 225-244.
Shi, L., T.C. Squier, J.M. Zachara, and J.K. Fredrickson. (2007). Respiration of metal (hydr)oxides by Shewanella and Geobacter: a key role for multihaem c-type cytochromes. Mol. Microbiol. 65: 12-20.
Stikane, A., E.T. Hwang, E.V. Ainsworth, S.E.H. Piper, K. Critchley, J.N. Butt, E. Reisner, and L.J.C. Jeuken. (2019). Towards compartmentalized photocatalysis: multihaem proteins as transmembrane molecular electron conduits. Faraday Discuss 215: 26-38.
White, G.F., Z. Shi, L. Shi, A.C. Dohnalkova, J.K. Fredrickson, J.M. Zachara, J.N. Butt, D.J. Richardson, and T.A. Clarke. (2012). Development of a proteoliposome model to probe transmembrane electron-transfer reactions. Biochem Soc Trans 40: 1257-1260.
White, G.F., Z. Shi, L. Shi, Z. Wang, A.C. Dohnalkova, M.J. Marshall, J.K. Fredrickson, J.M. Zachara, J.N. Butt, D.J. Richardson, and T.A. Clarke. (2013). Rapid electron exchange between surface-exposed bacterial cytochromes and Fe(III) minerals. Proc. Natl. Acad. Sci. USA 110: 6346-6351.
Wu, X., L. Zou, Y. Huang, Y. Qiao, Z.E. Long, H. Liu, and C.M. Li. (2018). Shewanella putrefaciens CN32 outer membrane cytochromes MtrC and UndA reduce electron shuttles to produce electricity in microbial fuel cells. Enzyme Microb Technol 115: 23-28.